Organism: Mus musculus
Source: CORUM 5.0

Subunits:
1. Cltrn
2. Slc6a20a

Complex: Cltrn-Slc6a20a complex